A glycan

Properties:
Mass: 488.4
Composition: (Gal)1 (LRha)1 (Man)1

This glycan is (Gal)1 (LRha)1 (Man)1.
KEGG glycan G08883

Cross-references:
CCSD
GlyTouCan: G87137AK
JCGGDB: JCGG-STR014332
